APC/CDC20 (APC:CDC20__pho)
Signalling relations curated in SPIKE. Organism: Homo sapiens.
Generated from Curie s739

Complex with members: APC, CDC20
Downstream: APC/CDC20 inhibits (-) CCNA2 by ubiquitination. Notes by CellDesigner

Degradation during G1 by APC/C(FZR1)
PMID: 15840442
PMID: 15577895
Degradation during M by APC/C(CDC20)
PMID: 15577895
CDTYPE:STATE_TRANSITIONGenerated from Curie catalysis re257_c_s739 and reaction () [Wolthuis 2008, PMID 18471975] [Lukas 2004, PMID 15577895] [Calzone 2008, PMID 18319725]
Downstream: APC/CDC20 inhibits (-) CCNB1 by ubiquitination. Notes by CellDesigner

PMID: 16123593
CDTYPE:STATE_TRANSITIONGenerated from Curie catalysis re260_c_s739 and reaction (re260) [Yamamoto 2005, PMID 15733663] [Gutierrez 2006, PMID 16647857] [Calzone 2008, PMID 18319725] [Fung 2005, PMID 16123593]